Regulated entity: TBL1XR1
Type: protein
Organism: Homo sapiens
Identifier: Q9BZK7
Protein name: F-box-like/WD repeat-containing protein TBL1XR1

Curated causal relations that act on it:
PRKCD (Protein kinase C delta type) up-regulates the activity of TBL1XR1 by phosphorylation at Ser123 (AAASQQGsAKNGENT).
  Evidence (PMID 18374649; Homo sapiens): In addition, we describe that the functions and the specificity of these two highly- related exchange factors is tightly regulated by signal-induced phosphorylation events at the level of target gene promoters, as exemplified by the role of TBLR1 phosphorylation at Ser 123 by PKCδ upon retinoic acid or estrogen stimulation.